Glycoprotein transport enabled by abcb4 Drer
Organism: Danio rerio
Type: Gene Ontology causal activity model
Gene products: abcb4

Activities:
1. activity of abcb4 [PMID 37674192]
   is causally upstream of or within glycoprotein transport [PMID 37674192]